Reaction: agroclavine = Elymoclavine
Not balanced or not checked.
Compounds:
- agroclavine (MNXM40469; chebi:65042), C16H19N2, charge 1, SMILES CC1=C[C@@H]2C3=C4C(=CNC4=CC=C3)C[C@H]2[NH+](C)C1
- Elymoclavine (MNXM5735; chebi:4777), C16H18N2O, charge 0, SMILES CN1CC(CO)=C[C@@H]2C3=CC=CC4=C3C(=CN4)C[C@H]21

The same reaction in each source database:
- ModelSEED: Agroclavine = Elymoclavine

Names: RXN-11411.c

Source identifiers: ModelSEED rxn21792
MetaNetX MNXR176028
